Organism: Streptococcus pyogenes serotype M3 (strain ATCC BAA-595 / MGAS315)

Member: UTP--glucose-1-phosphate uridylyltransferase 1, gene hasC1 (SpyM3_1853), UniProt P0DG70, EC 2.7.7.9
  alpha-D-glucose 1-phosphate + UTP + H(+) = UDP-alpha-D-glucose + diphosphate [RHEA:19889]
Member: UTP--glucose-1-phosphate uridylyltransferase 2, gene hasC2 (SpyM3_0160), UniProt P0DG72, EC 2.7.7.9
  alpha-D-glucose 1-phosphate + UTP + H(+) = UDP-alpha-D-glucose + diphosphate [RHEA:19889]

Pathway: nucleotide-sugar metabolism (carbohydrate metabolism) in Streptococcus pyogenes serotype M3 (strain ATCC BAA-595 / MGAS315).
